Organism: Homo sapiens
Assembly: Heterotrimer

Components:
1. glutathione (CHEBI:16856), 1 copy
2. di-mu-sulfido-diiron(2+) (CHEBI:33737), 2 copies
3. GLRX3 (Glutaredoxin-3, UniProt O76003), 1 copy
4. BOLA2 (BolA-like protein 2, UniProt Q9H3K6), 2 copies

Evidence: physical interaction evidence used in manual assertion (ECO:0000353); intact:EBI-27032997
References: PMID 32910989, PMID 27519415, PMID 22309771

Complex: BOLA2-GLRX3 iron-sulfur cluster assembly complex
Complex Portal accession: CPX-6861
Also called: BOLA2-GRX3 complex; BOLA2-GLRX3 Fe-S cluster assembly complex

Reversibly binds [2Fe-2S] clusters and appears to play a role in Fe-S cluster assembly and trafficking, and in transferring an intact [2Fe-2S] cluster to an apo acceptor protein, for example in the NUBP1-NUBP2 Fe-S cluster assembly scaffold complex (CPX-2823). Active in the nucleo-cytoplasmic compartments.

Properties: GLRX3 has two tandem GRX domains and one BOLA2 protein binds to each of the GRX domains generating a heterotrimer bridged by two [2Fe-2S] clusters.

Gene Ontology: cytoplasm (GO:0005737); iron-sulfur cluster assembly complex (GO:1990229); iron-sulfur cluster assembly (GO:0016226); cell redox homeostasis (GO:0045454); nucleus (GO:0005634); intracellular iron ion homeostasis (GO:0006879)